Gene cluster studied by experiment.
Organism: Prevotella ruminicola
Genome: NC_014033.1, 3346598-3359433
Loci: PRU_RS13995-PRU_RS14015
Evidence: enzyme activity assay, gene deletion mutant and growth assay
PMID: 19304844

Genes in order:

PRU_RS13995, 1-2181 (+): CAZyme, GH10 + CE1
PRU_RS14000, 2450-4915 (+): CAZyme, GH95
PRU_RS14005, 4946-7531 (+): CAZyme, GH3
PRU_RS14010, 7521-8927 (-): signal transduction protein, SBP_bac_1
PRU_RS14015, 8831-12835 (-): transcription factor, HTH_AraC,HTH_AraC,DBD-SUPERFAMILY + 0036286,DBD-SUPERFAMILY + 0035607

Name of this entry: xylan degradation locus of Prevotella ruminicola (PUL0342).